N(6)-(3-O-phospho-D-erythrulosyl)-L-lysyl-[protein] (cpd42957) in ModelSEED biochemistry

Formed in:
- ATP + N(6)-(D-erythrulosyl)-L-lysyl-[protein] <=> ADP + H+ + N(6)-(3-O-phospho-D-erythrulosyl)-L-lysyl-[protein] (rxn55045)
Consumed in:
- H2O + N(6)-(3-O-phospho-D-erythrulosyl)-L-lysyl-[protein] <=> Phosphate + 4-hydroxy-2-oxobutanal + L-lysyl-[protein] (rxn49395)